hsa-miR-8055
Mus musculus, miRTarBase

Content: experimentally tested microRNA to target interactions; genes are those of the organism named

Weak evidence from HITS-CLIP聽, PMID 24038734 (1):
- Zxda (zinc finger, X-linked, duplicated A)
